A KEGG ortholog group

[Pathways]
beta-Lactam resistance (map01501)
ABC transporters (map02010)
Quorum sensing (map02024)

[Functional classification]
KEGG Orthology (KO) > Brite Hierarchies > Protein families: signaling and cellular processes > Transporters
Transporters > ABC transporters, prokaryotic type > Peptide and nickel transporters > Oligopeptide transporter

Name of this ortholog: oligopeptide transport system ATP-binding protein
KEGG ortholog K15583
Symbol: oppD

[Genes in model organisms]
Escherichia coli K-12 MG1655: oppD
Bacillus subtilis subsp. subtilis 168: oppD
Mycobacterium tuberculosis H37Rv: dppD

[Cross-references]
COG: COG0444
GO: 0015197
TC: 3.A.1.5

[References]
Doeven MK et al. Probing receptor-translocator interactions in the oligopeptide ABC transporter by fluorescence correlation spectroscopy. Biophys J 94:3956-65 (2008) doi:10.1529/biophysj.107.120964
Medrano MS et al. Regulators of expression of the oligopeptide permease A proteins of Borrelia burgdorferi. J Bacteriol 189:2653-9 (2007) doi:10.1128/JB.01760-06
Hiron A et al. Only one of four oligopeptide transport systems mediates nitrogen nutrition in Staphylococcus aureus. J Bacteriol 189:5119-29 (2007) doi:10.1128/JB.00274-07
Doeven MK et al. The binding specificity of OppA determines the selectivity of the oligopeptide ATP-binding cassette transporter. J Biol Chem 279:32301-7 (2004) doi:10.1074/jbc.M404343200
